C11orf65 (chromosome 11 open reading frame 65)
Signalling relations curated in SPIKE. Organism: Homo sapiens.

- Interacts with: SUMO1 (Y2H) [PMID 16189514, 17145710]